Alternate Carbon and Nitrogen source, Amines and Polyamines Metabolism in an organism that the file does not name
Subsystem of Published model iAN840m, a genome-scale metabolic model of an organism that the file does not name. It holds 1 reaction and 1 gene.
The model file names no subsystems; reactions are grouped by the subsystem or pathway that their identifiers have in BiGG, VMH, KEGG or MetaCyc, so a group may be only a fragment of its pathway.

1. betaine aldehyde dehydrogenase (BETALDHy), EC 1.2.1.8
   Betaine aldehyde + H2O_H2O + Nicotinamide adenine dinucleotide phosphate → Glycine betaine + 2 H_H + Nicotinamide adenine dinucleotide phosphate reduced  (cytosol)
   Genes: betB